Curated chemical-gene interactions, Comparative Toxicogenomics Database
Organism: Homo sapiens

Interactions in context:
- F2 protein results in increased cleavage of the compound (PMID 19644995)
- the compound binds to and results in decreased activity of F2 protein (PMID 19644995)

Compound: variegin protein, Amblyomma variegatum (MeSH C524038)
